The formation of catharanthine and tabersonine from 4,21 dehydrogeissoshizine involves GS, GO, Redox1, Redox2, SAT, an NADPH requiring reaction, HL1, and HL2
Solution of the multistep pathway for assembly of corynanthean, strychnos, iboga, and aspidosperma monoterpenoid indole alkaloids from 19E-geissoschizine. Yang Qu, et al. Proc Natl Acad Sci U S A. 2018 Mar 20;115(12):3180-3185. PMC5866588, F3

The formation of catharanthine and tabersonine from 4,21 dehydrogeissoshizine involves GS, GO, Redox1, Redox2, SAT, an NADPH requiring reaction, HL1, and HL2. Pathway intermediates are involved in the elaboration of four major MIA skeletons: (i) corynanthean (geissoschizine and isositsirikine), (ii) strychnos (akuammicine, stemmadenine, OAS, and DHS), (iii) iboga (catharanthine), and (iv) aspidosperma (tabersonine). Pink arrows indicate the major biosynthetic route in C. roseus, and dashed arrows indicate hypothetical steps.
